Estrogen biosynthesis in Canis lupus familiaris (Dog) (Canis familiaris)

Class: Steroid biosynthesis

Member: (3R)-3-hydroxyacyl-CoA dehydrogenase, gene HSD17B8, UniProt Q5TJF5, EC 1.1.1.n12, 1.1.1.62, 1.1.1.239
  a (3R)-3-hydroxyacyl-CoA + NAD(+) => a 3-oxoacyl-CoA + NADH + H(+) [RHEA:32711]
  17beta-estradiol + NAD(+) <=> estrone + NADH + H(+) [RHEA:24612]
  testosterone + NAD(+) => androst-4-ene-3,17-dione + NADH + H(+) [RHEA:14929]
  17beta-hydroxy-5alpha-androstan-3-one + NAD(+) => 5alpha-androstan-3,17-dione + NADH + H(+) [RHEA:41992]
  Location: Mitochondrion matrix
  Evidence for the pathway: by similarity
